Lysophospholipid acyltransferase LPCAT4 (gene LPCAT4, UniProt Q643R3, HMDBP07313, locus 15q14); also called 1-AGP acyltransferase 7, 1-AGPAT 7, 1-acylglycerol-3-phosphate O-acyltransferase 7, Acyltransferase-like 3, Lysophosphatidylcholine acyltransferase 4, Lysophosphatidylethanolamine acyltransferase 2

Organism: Homo sapiens
Type: enzyme
EC: 2.3.1.23, 2.3.1.n6, 2.3.1.121, 2.3.1.63, 2.3.1.n7
Location: Endoplasmic reticulum membrane; Multi-pass membrane protein
General function: Involved in acyltransferase activity
Specific function: Displays acyl-CoA-dependent lysophospholipid acyltransferase activity with a subset of lysophospholipids as substrates; converts lysophosphatidylethanolamine to phosphatidylethanolamine, lysophosphatidylcholine to phosphatidycholine, 1-alkenyl-lysophatidylethanolamine to 1- alkenyl-phosphatidylethanolamine, lysophosphatidylglycerol and alkyl-lysophosphatidylcholine to phosphatidylglycerol and alkyl- phosphatidylcholine, respectively. In contrast, has no lysophosphatidylinositol, glycerol-3-phosphate, diacylglycerol or lysophosphatidic acid acyltransferase activity. Prefers long chain acyl-CoAs (C16, C18) as acyl donors
Domains: Acyltransferase (PF01553)

Associated metabolites:
LysoPA(0:0/16:0); LysoPA(0:0/18:0); LysoPA(0:0/18:1(9Z)); LysoPA(0:0/18:2(9Z,12Z)); LysoPA(16:0/0:0); LysoPA(18:0/0:0); LysoPA(18:1(9Z)/0:0); LysoPA(18:2(9Z,12Z)/0:0); Palmityl-CoA; Heptadecanoyl CoA; Stearoyl-CoA; Eicosanoyl-CoA; Acetyl-CoA; Propionyl-CoA; Butyryl-CoA; Pentanoyl-CoA; Heptanoyl-CoA; Octanoyl-CoA; Nonanoyl-CoA; Decanoyl-CoA (n-C10:0CoA); Undecanoyl-CoA; Lauroyl-CoA; Tetracosanoyl-CoA; Crotonoyl-CoA; Glutaconyl-CoA; trans-2-Hexenoyl-CoA; (2E)-Octenoyl-CoA; (2E)-Decenoyl-CoA; (2E)-Tetradecenoyl-CoA; 3Z-dodecenoyl-CoA; (2E)-Dodecenoyl-CoA; Isobutyryl-CoA; 2-Methylhexanoyl-CoA; Isovaleryl-CoA; Pristanoyl-CoA; LysoPA(O-18:0/0:0); LysoPA(P-16:0/0:0); 2-Methylbutyryl-CoA; Acrylyl-CoA; (2E)-Hexadecenoyl-CoA; trans-Octadec-2-enoyl-CoA; Hexanoyl-CoA; Diacylglycerol; 1-O-Hexadecyl-sn-glycero-3-phosphocholine; Lysophosphatidylcholine; lysophosphatidylinositol

Gene Ontology:
Function: catalytic activity; transferase activity; transferase activity, transferring acyl groups other than amino-acyl groups; transferase activity, transferring acyl groups; acyltransferase activity
Process: metabolic process

References:
PMID 14702039, PMID 15489334, PMID 16243729, PMID 18458083